Reaction: NADP+ + Dihydrobiochanin A <-> H+ + NADPH + Biochanin A (SABIO-RK)
Pathways: Isoflavonoid biosynthesis
KEGG Reaction: R02954